UDP-N-acetyl-alpha-D-glucosamine biosynthesis in Neisseria meningitidis serogroup C / serotype 2a (strain ATCC 700532 / DSM 15464 / FAM18)

Class: Nucleotide-sugar biosynthesis

Sub-pathway: N-acetyl-alpha-D-glucosamine 1-phosphate from alpha-D-glucosamine 6-phosphate (route II)
Step 2 of 2: Bifunctional protein GlmU, gene glmU (NMC0015), UniProt A1KR65, EC 2.7.7.23, 2.3.1.157
  alpha-D-glucosamine 1-phosphate + acetyl-CoA = N-acetyl-alpha-D-glucosamine 1-phosphate + CoA + H(+) [RHEA:13725]
  N-acetyl-alpha-D-glucosamine 1-phosphate + UTP + H(+) = UDP-N-acetyl-alpha-D-glucosamine + diphosphate [RHEA:13509]
  Cofactors: Mg(2+)
  Location: Cytoplasm
  Function: Catalyzes the last two sequential reactions in the de novo biosynthetic pathway for UDP-N-acetylglucosamine (UDP-GlcNAc). The C-terminal domain catalyzes the transfer of acetyl group from acetyl coenzyme A to glucosamine-1-phosphate (GlcN-1-P) to produce N-acetylglucosamine-1-phosphate (GlcNAc-1-P), which is converted into UDP-GlcNAc by the transfer of uridine 5-monophosphate (from uridine 5-triphosphate), a reaction catalyzed by the N-terminal domain.
  Evidence for the pathway: by sequence model

Sub-pathway: UDP-N-acetyl-alpha-D-glucosamine from N-acetyl-alpha-D-glucosamine 1-phosphate
Step 1 of 1: Bifunctional protein GlmU, gene glmU (NMC0015), UniProt A1KR65, EC 2.7.7.23, 2.3.1.157
  alpha-D-glucosamine 1-phosphate + acetyl-CoA = N-acetyl-alpha-D-glucosamine 1-phosphate + CoA + H(+) [RHEA:13725]
  N-acetyl-alpha-D-glucosamine 1-phosphate + UTP + H(+) = UDP-N-acetyl-alpha-D-glucosamine + diphosphate [RHEA:13509]
  Cofactors: Mg(2+)
  Location: Cytoplasm
  Function: Catalyzes the last two sequential reactions in the de novo biosynthetic pathway for UDP-N-acetylglucosamine (UDP-GlcNAc). The C-terminal domain catalyzes the transfer of acetyl group from acetyl coenzyme A to glucosamine-1-phosphate (GlcN-1-P) to produce N-acetylglucosamine-1-phosphate (GlcNAc-1-P), which is converted into UDP-GlcNAc by the transfer of uridine 5-monophosphate (from uridine 5-triphosphate), a reaction catalyzed by the N-terminal domain.
  Evidence for the pathway: by sequence model
